IL24 (interleukin 24)
Signalling relations curated in SPIKE. Organism: Homo sapiens.

Downstream: IL24 activates (+) IFNB1 [Ekmekcioglu 2008, PMID 18511292]